Text mining of the figure suggests these Homo sapiens genes: BDNF, NGF, IGF1, KEAP1, SIRT1

Caption: Examples of the molecular mechanisms by which phytochemicals activate hormetic stress response pathways. Neurons normally receive signals from multiple extracellular signals that activate adaptive cellular signaling pathways. For example, many neurotransmitters activate GTP-binding protein coupled receptors (GPCR), neurotrophic factors activate specific receptors (NTFR) and insulin and insulin-like growth factor 1 (IGF1) activate their receptors (IR). The receptors in turn activate kinase cascades including those that activate protein kinase C (PKC), mitogen-activated protein kinases (MAPK) and phosphatidylinositol-3-kinase (PI3K). Stress on the endoplasmic reticulum stress activates the PKR-like endoplasmic reticulum kinase (PERK). Downstream of PKC, MAPK, PI3K and PERK is the nuclear factor erythroid 2-related factor 2 (Nrf-2), a transcription factor that translocates to the nucleus and binds to the antioxidant response element (ARE) in genes that encode cyto-protective proteins such as antioxidant enzymes (AOE) and phase-2 proteins. Sulforaphane, a phy-tochemical present in relatively high amounts in broccoli, interacts with cysteine residues critical for the sulfhydryl-mediated interaction of the protein Keap with Nrf-2, thus freeing Nrf-2 so that it can translocate to the nucleus. Resveratrol, present in red grapes and wine, can activate a different hormetic pathway. Resveratrol interacts with the SIRT1 histone deacetylase which activates the transcription factor FOXO3 resulting in induction of genes encoding AOE, anti-apoptotic proteins such as Bcl-2 and neurotrophic factors such as BDNF. Other phytochemicals, including allicin from garlic and capsaicin from hot peppers, can activate specific ionotropic transient receptor potential (TRP) receptors in the plasma membrane resulting in Ca2+ influx; Ca2+, in turn, activates neuroprotective kinase cascades and the trancription factor CREB (cyclic AMP response element binding protein); CREB induces the expression of BDNF, an inter-cellular mediator of neurhormesis. Some phyto-chemicals may activate the transcription factor NF-κB, which is known to mediate adaptive cellular stress responses by inducing the expression of the AOE Mn-superoxide dismutase. BDNF, brain-derived neurotrophic factor; CBP, CREB-binding protein; DAG, diacylglycerol; IP3, inositol triphos-phate; NGF, nerve growth factor; PLC, phospholipase C. This figure is modified from .
Paper: Viewpoint: Mechanisms of Action and Therapeutic Potential of Neurohormetic Phytochemicals. Mark P. Mattson, et al. Dose Response. 2007;5(3):174-186. PMC2477698, F1
Pathway figure: Examples of the molecular mechanisms by which phytochemicals activate hormetic stress response pathways
